MNXR180617: R_Bc18

Reaction: L-glutamine = L-Glutamine_biomass
Not balanced or not checked.
Compounds:
- L-glutamine (MNXM37; chebi:58359), C5H10N2O3, charge 0, SMILES NC(=O)CC[C@H]([NH3+])C(=O)[O-]
- L-Glutamine_biomass (MNXM527759; seedM:cpd29805)

The same reaction in each source database:
- ModelSEED rxn34285 (R_Bc18): L-Glutamine = L-Glutamine_biomass
